Transcription factor: KLF16 (KLF transcription factor 16)
Organism: Homo sapiens
Source: CollecTRI
Content: signed transcription factor to target gene interactions collected from curated and text-mined resources

Repressed targets (3):
- CDKN1A (cyclin dependent kinase inhibitor 1A): TRRUST; PMID 16172401
- CYP1A1 (cytochrome P450 family 1 subfamily A member 1): ExTRI, NTNU curated, TFactS; PMID 12036432
- KLF16 (KLF transcription factor 16): ExTRI, NTNU curated; PMID 18472212
